Organism: Pseudomonas syringae pv. tomato (strain ATCC BAA-871 / DC3000)

Sub-pathway: L-glutamate 5-semialdehyde from L-glutamate
Step 1 of 2: Glutamate 5-kinase, gene proB (PSPTO_0800), UniProt Q889F0, EC 2.7.2.11
  L-glutamate + ATP = L-glutamyl 5-phosphate + ADP [RHEA:14877]
  Location: Cytoplasm
  Evidence for the pathway: by sequence model
Step 2 of 2: Gamma-glutamyl phosphate reductase, gene proA (PSPTO_4829), UniProt Q87VV6, EC 1.2.1.41
  L-glutamate 5-semialdehyde + phosphate + NADP(+) = L-glutamyl 5-phosphate + NADPH + H(+) [RHEA:19541]
  Location: Cytoplasm
  Function: Catalyzes the NADPH-dependent reduction of L-glutamate 5-phosphate into L-glutamate 5-semialdehyde and phosphate. The product spontaneously undergoes cyclization to form 1-pyrroline-5-carboxylate.
  Evidence for the pathway: by sequence model

Pathway: L-proline biosynthesis (amino-acid biosynthesis) in Pseudomonas syringae pv. tomato (strain ATCC BAA-871 / DC3000).
